PIK3CA-ZG16B complex
Homo sapiens, CORUM

PIK3CA and AKT activating mutations and copy-number amplifications are frequently found in many cancer types, indicating that the PI3K/AKT pathway is a key signaling module for cancer cell proliferation (PMID: 34591612). ZG16B, a PIK3CA interacting protein (PMID: 34591612), was found to be significantly upregulated in breast cancer. In survival analyses a high expression of ZG16B represents a favorable prognosis in patients (PMID: 33336077), assuming a repression of the PI3K-AKT signaling.

Functions: phosphatidylinositol 3-kinase catalytic subunit binding; phosphatidylinositol 3-kinase binding; regulation of phosphatidylinositol 3-kinase/protein kinase B signal transduction
Drugs: Copanlisib inhibits the catalytic activity of all four PI3Kisoforms (P110alpha, P110beta, P110delta, and P110gamma), with the highest selectivity for the PI3Kalpha and PI3Kdelta isoforms. These isoforms are commonly found in malignant B cells, namely chronic lymphocytic lymphoma (CLL) and diffuse large B cell lymphoma (DLBCL) (PMID: 33889376). Alpelisib (BYL719) is an orally bioavailable, small-molecule, alpha-specific PI3K inhibitor that selectively inhibits p110alpha approximately 50 times as strongly as other isoforms. The combination of alpelisib with fulvestrant had synergistic antitumor activity (PMID: 31091374).
Cell line: MCF7 cells
Purification: mass spectrometry studies of complexes; western blot; affinity technology
Reference: PMID 34591612

Subunits (2):
- ZG16B (zymogen granule protein 16B): Pancreatic adenocarcinoma up-regulated factor
- PIK3CA (phosphatidylinositol-4,5-bisphosphate 3-kinase catalytic subunit alpha): Phosphatidylinositol 4,5-bisphosphate 3-kinase catalytic subunit alpha isoform
